Regulon: YhcF regulon
Organism: Bacillus amyloliquefaciens FZB42
Source: RegPrecise 3
Regulator type: Transcription factor
Size: 5 genes in 1 operons
Method: comparative genomics reconstruction; positions are relative to the first gene's start codon
Biological process: Multidrug resistance; Multidrug efflux
Regulator family: GntR/Others
Regulator locus tag: RBAM_009330
Regulog: YhcF - Bacillales

Regulated operons:
Operon yhcE-yhcF-yhcG-yhcH-yhcI
  Site: GTGTACTATGTTACTCATACAC at -46 (score 6.4)
  yhcE (RBAM_009320): Putative integral inner membrane protein
  yhcF (RBAM_009330): Transcriptional regulator, GntR family
  yhcG (RBAM_009340): ABC-type multidrug transport system, ATPase component
  yhcH (RBAM_009350): ABC transporter, ATP-binding protein
  yhcI (RBAM_009360): ABC-type multidrug transport system, permease component
